BR biosynthetic pathway, showing the early C-6 oxidation pathway, the late C-6 oxidation pathway and the early C-22 oxidation pathway
Brassinosteroid Signaling, Crosstalk and, Physiological Functions in Plants Under Heavy Metal Stress. Jaspreet Kour, et al. Front Plant Sci. 2021;12:608061. PMC8024700, FIGURE 1

Schematic representation of the BR biosynthetic pathway, showing the early C-6 oxidation pathway, the late C-6 oxidation pathway and the early C-22 oxidation pathway.

Possible Homo sapiens genes, matched automatically to the figure's text: CPD
